Text mining of the figure suggests these Homo sapiens genes: SGK1, LCN2, SOST, DKK1, FGF23, CYP27B1

Caption: Bone-derived factors regulate renal functions. Clinical data and animal studies demonstrate that multiple bone-derived factors, including FGF23, sclerostin, OPG, LCN2 and DKK1, are tightly associated with normal kidney functions, kidney damage and different stages of renal diseases. Among all of these factors, the molecular mechanisms of FGF23 in the regulation of kidney functions are most illustrated. FGF23 binds to αKlotho and FGFRs together and from a 1:1:1 ternary complex, regulating renal functions at the different parts of renal tubes. In distal tubules, FGF23 contributes to the Ca2+ and Na+ reabsorption and phosphate excretion by enhancing NaCl co-transporter NCC through ERK1/2 and SGK1 pathways. In proximal tubules, FGF23 interacts with FGFR1 and downregulates the expression of membrane NaPi-2a and NaPi-2c, resulting in enhanced phosphate (pi) excretion. Moreover, FGF23 reduces the mRNA level of Cyp27b1 and suppress its downstream production of 25(OH)D, leading to the inhibition of 1,25(OH)2D3 synthesis
Paper: Bone-derived factors mediate crosstalk between skeletal and extra-skeletal organs. Tailin He, et al. Bone Res. 2025;13(NA). PMC12044029, F6
Pathway figure: Bone-derived factors regulate renal functions
